# BRAF (B-Raf proto-oncogene, serine/threonine kinase)

Organism: Homo sapiens
Source: CollecTRI2
Regulator class: other regulator or complex
Content: signed links from curated resources and from text mining of abstracts (ExTRI2); counts in brackets are statements of an increase or a decrease

Activated targets (1):
- NFE2L2 (NFE2 like bZIP transcription factor 2): SIGNOR (2 up, 0 down); PMID 29731393

Repressed targets (1):
- SLC5A5 (solute carrier family 5 member 5): SIGNOR (0 up, 3 down); PMID 19861538
